capsidiol biosynthesis (MetaCyc pathway; reactions matched in BKMS-react)

1. (2E,6E)-farnesyl diphosphate = (+)-5-epiaristolochene + diphosphate
   enzyme: 5-epiaristolochene synthase (EC 4.2.3.61); aristolochene synthase (EC 4.2.3.9)
   note: natural substrates
   ids: MetaCyc RXN-4781; BRENDA BR49543
2. (+)-5-epi-aristolochene + dioxygen + reduced [NADPH-hemoprotein reductase] = 3-deoxycapsidiol + H2O + oxidized [NADPH-hemoprotein reductase]
   enzyme: no enzyme assigned
   note: A heme-thiolate protein (P-450). Kinetic studies suggest that |FRAME: CPD-4663| is mainly formed first followed by hydroxylation at C-3. However the reverse order via |FRAME: CPD-4662| does occur.; natural substrates, generic, protein
   ids: MetaCyc RXN-4801
3. (+)-5-epi-aristolochene + dioxygen + reduced [NADPH-hemoprotein reductase] = 1-deoxycapsidiol + H2O + oxidized [NADPH-hemoprotein reductase]
   enzyme: no enzyme assigned
   note: A heme-thiolate protein (P-450). Kinetic studies suggest that |FRAME: CPD-4663| is mainly formed first followed by hydroxylation at C-3. However the reverse order via |FRAME: CPD-4662| does occur.; natural substrates, generic, protein
   ids: MetaCyc RXN-4802
4. 3-deoxycapsidiol + dioxygen + reduced [NADPH-hemoprotein reductase] = capsidiol + H2O + oxidized [NADPH-hemoprotein reductase]
   enzyme: no enzyme assigned
   note: A heme-thiolate protein (P-450). Kinetic studies suggest that |FRAME: CPD-4663| is mainly formed first followed by hydroxylation at C-3. However the reverse order via |FRAME: CPD-4662| does occur.; natural substrates, generic, protein
   ids: MetaCyc RXN-4803
5. 1-deoxycapsidiol + dioxygen + reduced [NADPH-hemoprotein reductase] = capsidiol + H2O + oxidized [NADPH-hemoprotein reductase]
   enzyme: no enzyme assigned
   note: A heme-thiolate protein (P-450). Kinetic studies suggest that |FRAME: CPD-4663| is mainly formed first followed by hydroxylation at C-3. However the reverse order via |FRAME: CPD-4662| does occur.; natural substrates, generic, protein
   ids: MetaCyc RXN-4804
Gene names in square brackets are Swiss-Prot proteins with that EC number.